Curated chemical-gene interactions, Comparative Toxicogenomics Database
Organism: Gallus gallus

Interactions in context:
- the compound inhibits the reaction [[6-fluorotestosterone co-treated with Norgestrel] binds to and results in increased activity of AR protein] (PMID 33049310)
- the compound binds to and results in increased activity of ESR1 protein (PMID 33049310)

Compound: diniconazole (MeSH C049346)
